# HES5 (hes family bHLH transcription factor 5)

Organism: Homo sapiens
Source: CollecTRI
Content: signed transcription factor to target gene interactions collected from curated and text-mined resources

Repressed targets (7):
- HTR1A (5-hydroxytryptamine receptor 1A): ExTRI, GEREDB; PMID 15534042, 16467535, 18499474, 18639564
- ASCL1 (achaete-scute family bHLH transcription factor 1): Pavlidis2021, SIGNOR; PMID 17006542, 22735158, 30030829
- NEUROG1 (neurogenin 1): ExTRI, GEREDB, NTNU curated, SIGNOR; PMID 10804175, 30030829
- NEUROG2 (neurogenin 2): SIGNOR; PMID 30030829
- NOTCH1 (notch receptor 1): ExTRI (sign from the factor's usual mode); PMID 20161710
- IL12A (interleukin 12A): ExTRI (sign from the factor's usual mode); PMID 21402701
- ATOH1 (atonal bHLH transcription factor 1): Pavlidis2021, SIGNOR; PMID 26932672, 30030829
